Solute carrier family 2, facilitated glucose transporter member 1 (gene SLC2A1, UniProt P11166, HMDBP02114, locus 1p34.2); also called GLUT-1, Glucose transporter type 1, erythrocyte/brain, HepG2 glucose transporter

Organism: Homo sapiens
Type: enzyme
Location: Cell membrane; Melanosome; Multi-pass membrane protein
General function: Involved in glucose transmembrane transporter activity
Specific function: Facilitative glucose transporter. This isoform may be responsible for constitutive or basal glucose uptake. Has a very broad substrate specificity; can transport a wide range of aldoses including both pentoses and hexoses.
Domains: Sugar_tr (PF00083)

Associated metabolites
D-Glucose; Cytochalasin B

Pathways
Adipocytokine signaling pathway (map04920); Bile secretion (map04976); Congenital disorder of glycosylation CDG-IId (SMP00579); GLUT-1 deficiency syndrome (SMP00580); HIF-1 signaling pathway (map04066); Human T-cell leukemia virus 1 infection (map05166); Insulin secretion (map04911); Lactose Synthesis (SMP00444); Renal cell carcinoma (map05211)

Gene Ontology
Biological process: L-ascorbic acid metabolic process; response to osmotic stress; energy reserve metabolic process; regulation of insulin secretion; cellular response to glucose starvation
Cellular component: female pronucleus; integral to membrane; plasma membrane; basolateral plasma membrane; melanosome; caveola; midbody; cell-cell junction
Component: cell part; integral to membrane; intrinsic to membrane; membrane; membrane part
Function: transmembrane transporter activity; substrate-specific transmembrane transporter activity; carbohydrate transmembrane transporter activity; sugar transmembrane transporter activity; monosaccharide transmembrane transporter activity; hexose transmembrane transporter activity; glucose transmembrane transporter activity; transporter activity
Molecular function: xenobiotic transporter activity; glucose transmembrane transporter activity; D-glucose transmembrane transporter activity; dehydroascorbic acid transporter activity
Process: establishment of localization; transmembrane transport; transport

References
PMID 19349973, PMID 14702039, PMID 15489334, PMID 17525332, PMID 17081065, PMID 3839598, PMID 2834252, PMID 10227690, PMID 10980529, PMID 11603379, PMID 11136715, PMID 12325075, PMID 14605501, PMID 15622525, PMID 18451999